Network: RORA-mediated transcription
KEGG network element N00965, Homo sapiens
Type: Reference

Definition
(RORA+KAT5) => (ITPR1,SLC1A6,GRM1)

Steps
1) (RORA+KAT5) induces expression of (ITPR1,SLC1A6,GRM1).

Genes
- RORA; RAR related orphan receptor A (GeneID 6095)
- KAT5; lysine acetyltransferase 5 (GeneID 10524)
- ITPR1; inositol 1,4,5-trisphosphate receptor type 1 (GeneID 3708)
- SLC1A6; solute carrier family 1 member 6 (GeneID 6511)
- GRM1; glutamate metabotropic receptor 1 (GeneID 2911)

Network maps
- Spinocerebellar ataxia (nt06462)

References
- Takeo YH et al. RORalpha Regulates Multiple Aspects of Dendrite Development in Cerebellar Purkinje Cells In Vivo. J Neurosci 35:12518-34 (2015) doi:10.1523/JNEUROSCI.0075-15.2015
- Gold DA et al. RORalpha coordinates reciprocal signaling in cerebellar development through sonic hedgehog and calcium-dependent pathways. Neuron 40:1119-31 (2003) doi:10.1016/s0896-6273(03)00769-4
